JNK cascade ( CD4 T cell receptor signaling (JNK cascade) )

Organism: Homo sapiens
Source: INOH (Pathway Commons 12) MI0019334; GO: JNK cascade (GO:0007254)

Evidence (PubMed): 11094261

Steps in order:

(1) Phosphorylation reaction
ERK [extrinsic component of cytoplasmic side of plasma membrane] + JNK [plasma membrane (extrinsic to internal side of plasma membrane)] → JNK_p {phosphorylated} [plasma membrane (extrinsic to internal side of plasma membrane)] + ERK_p [extrinsic component of cytoplasmic side of plasma membrane]
Catalysed by: MEK1/2(MKK1/2)_p {phosphorylated} [extrinsic component of cytoplasmic side of plasma membrane] | MKK4(SEK1)_p {phosphorylated} [plasma membrane (extrinsic to internal side of plasma membrane)]
Where:
  ERK: family of Homo sapiens MAPK3, MAPK1; Caenorhabditis elegans mpk-1; Drosophila melanogaster rl
  JNK: any of MAPK8, MAPK9, MAPK10
  JNK_p: any of MAPK8, MAPK9, MAPK10
  ERK_p: family of Homo sapiens MAPK3, MAPK1; Caenorhabditis elegans mpk-1; Drosophila melanogaster rl
  MEK1/2(MKK1/2)_p: family of Homo sapiens MAP2K2, MAP2K1; Caenorhabditis elegans mek-2; Drosophila melanogaster Dsor1
  MKK4(SEK1)_p: family of Homo sapiens MAP2K2, MAP2K1; Caenorhabditis elegans mek-2; Drosophila melanogaster Dsor1
Evidence (PubMed): 12461567, 11094261, 15541651, 15220003
Leads to: step 2

(2) Phosphorylation reaction
AP-1 {form 2} → AP-1 {form 1}
Location: plasma membrane (extrinsic to internal side of plasma membrane)
Catalysed by: JNK_p {phosphorylated}, JUN phosphorylation
Where:
  AP-1 {form 2} = complex of c-JUN, fos
  c-JUN: any of JUN
  fos: any of FOS, FOSB, FOSL2, FOSL1
  AP-1 {form 1} = complex of c-JUN_p {phosphorylated}, fos
  c-JUN_p: any of JUN
Evidence (PubMed): 11094261
Leads to: step 3

(3) Translocation
AP-1 {form 1} [plasma membrane (extrinsic to internal side of plasma membrane)] → AP-1 {form 1} [nucleus]
Evidence (PubMed): 11094261

Participating genes (12): FOS, FOSB, FOSL1, FOSL2, JUN, MAP2K1, MAP2K2, MAPK1, MAPK10, MAPK3, MAPK8, MAPK9
Drosophila melanogaster genes: Dsor1, rl
Caenorhabditis elegans genes: mek-2, mpk-1